Toluene
KEGG compound C01455
Also called: Methylbenzene; Toluol

[Properties]
* Formula: C7H8
* Exact mass: 92.0626
* Mol weight: 92.14

[Reactions]
* Benzyl alcohol + 2 Oxidized ferredoxin + H2O <=> Toluene + Oxygen + 2 Reduced ferredoxin + 2 H+ (R02550, EC 1.14.15.26, 1.14.13.-)
* Toluene + Oxygen + NADH + H+ <=> Toluene-cis-dihydrodiol + NAD+ (R03559, EC 1.14.12.11)
* Toluene + Oxygen + NADH + H+ <=> o-Cresol + NAD+ + H2O (R03560, EC 1.14.13.243)
* Toluene + Oxygen + NADPH + H+ <=> 3-Cresol + NADP+ + H2O (R03562, EC 1.14.13.-)
* Toluene + Fumarate <=> Benzylsuccinate (R05598, EC 4.1.99.11)
* Toluene + NADH + H+ + Oxygen <=> 4-Cresol + NAD+ + H2O (R05666, EC 1.14.13.236)
* Phenylacetic acid <=> Toluene + CO2 (R12504, EC 4.1.1.119)

[Pathways]
* Toluene degradation (map00623)
* Metabolic pathways (map01100)
* Microbial metabolism in diverse environments (map01120)
* Degradation of aromatic compounds (map01220)

[Modules]
* Toluene degradation, anaerobic, toluene => benzoyl-CoA (M00418)
* Toluene degradation, toluene => benzoate (M00538)
* Benzene/toluene degradation, benzene => catechol / toluene => 3-methylcatechol (M00547)

[Cross-references]
* CAS: 108-88-3
* PubChem: 4632
* ChEBI: 17578
* PDB-CCD: MBN[PDBj]
* J-GLOBAL: J2.868A
